Candidate Homo sapiens genes, from OCR of the figure and alias matching: CDH1, TNF, CTNNB1, RELB, CCR7, IL10
Candidate Mus musculus genes, from OCR of the figure and alias matching: Cdh1, Tnf, Ctnnb1, Relb, Ccr7, Il10

Caption: Two distinct DC semi-maturation pathways induce different types of regulatory T cells. Immature tissue-resident DCs or in vitro generated BM-DCs that are triggered through the Wnt/β-catenin pathway or proinflammatory cytokines become semi-mature DC with migratory potential to T cell areas. Upon induction of IL-10 production by the DCs as observed via intranasal antigen application Tr1 cell generation from naive T cells is favored. Alternatively, repetitive injections of IL-10-deficient semi-mature DC also lead to Tr1 cell generation. Different, only incompletely understood maturation pathways activate tissue-resident DC into RelB/p52+ semi-mature DCs homing to the T cell areas of peripheral lymph nodes. Transport of soluble and cell-associated antigens have been observed for ssmDCs. By using TGF-β and retinoic acid naive T cells are converted into Foxp3+ Tregs by ssmDCs.
Paper: Therapeutic Potential of Semi-Mature Dendritic Cells for Tolerance Induction. Manfred B. Lutz. Front Immunol. 2012;3:123. PMC3355325, F2
Pathway figure: Two distinct DC semi-maturation pathways induce different types of regulatory T cells
